WG ligand bound to FZ receptors

Organism: Drosophila melanogaster
Source: Reactome R-DME-209469

Spatzle (SPZ) dimer binding leads to Toll (TL) receptor homodimerisation and activation.
Evidence (PubMed): 15473860, 15041171, 16520547

Part of: Wingless pathway
Sub-pathways:
- Assembly of receptor complex (followed by: Recruitment of the 'destruction complex' to the receptor complex, the degradation of AXN and release of ARM)
- Recruitment of the 'destruction complex' to the receptor complex, the degradation of AXN and release of ARM (followed by: Transport of ARM to the nucleus)
- Transport of ARM to the nucleus (followed by: Transcription activation by ARM)
- Transcription activation by ARM

Participating genes (sub-pathways included) (20): Apc, Apc2, Axn, CkIalpha, Pp2A-29B, arm, arr, dco, dsh, fz, fz2, gish, gro, lgs, mts, pan, pygo, sgg, tws, wg